ARMC2-AS1 (Homo sapiens): relations recorded in Comparative Toxicogenomics Database

ARMC2-AS1 is affected by S-(1,2-dichlorovinyl)-L-cysteine [PMID 35811015]; lipopolysaccharide [PMID 35811015].